Curated chemical-gene interactions, Comparative Toxicogenomics Database
Organism: Gasterosteus aculeatus

The compound results in decreased expression of mRNA:
- DHCR24, HMGCR, HMGCS1, IDI1 (PMID 20020678)

The compound results in increased expression of mRNA:
- CAT, MT1 (PMID 20020678)

Compound: Copper (MeSH D003300)
